ZFR: innate immunity interactions
Curated in InnateDB. Organism: Homo sapiens.

BMI1 interacts with ZFR (physical association). coimmunoprecipitation, epithelial cell, prostate gland, PMID 24457600; affinity chromatography technology, PMID 24457600
RNF2 interacts with ZFR (physical association). anti bait coimmunoprecipitation, epithelial cell, prostate gland, PMID 24457600; affinity chromatography technology, PMID 24457600
ZFR interacts with ELAVL1 (physical association; ZFR rna). anti bait coimmunoprecipitation, epithelial cell, cervical cancer cell line, PMID 19322201